MNXR130096: acetyl-CoA C-acetyltransferase

Reaction: acetyl-CoA (MNXM1104266) + Acetyl-S-(L-pantetheine) 11-pivalate (MNXM166867) = Acetoacetyl-S-(L-pantetheine) 11-pivalate (MNXM166855) + CoA (MNXM727276)
Not balanced or not checked.
Compounds:
- acetyl-CoA (MNXM1104266; chebi:57288), C23H34N7O17P3S, charge -4, SMILES CC(=O)SCCNC(=O)CCNC(=O)[C@H](O)C(C)(C)COP(=O)([O-])OP(=O)([O-])OC[C@H]1O[C@@H](N2C=NC3=C2N=CN=C3N)[C@H](O)[C@@H]1OP(=O)([O-])[O-]
- Acetyl-S-(L-pantetheine) 11-pivalate (MNXM166867; sabiorkM:25887)
- Acetoacetyl-S-(L-pantetheine) 11-pivalate (MNXM166855; sabiorkM:25876)
- CoA (MNXM727276; chebi:57287), C21H32N7O16P3S, charge -4, SMILES CC(C)(COP(=O)([O-])OP(=O)([O-])OC[C@H]1O[C@@H](N2C=NC3=C2N=CN=C3N)[C@H](O)[C@@H]1OP(=O)([O-])[O-])[C@@H](O)C(=O)NCCC(=O)NCCS
EC numbers: 2.3.1.9 (acetyl-CoA C-acetyltransferase)

The same reaction in each source database:
- SABIO-RK 10844: Coenzyme A + Acetoacetyl-S-(L-pantetheine) 11-pivalate = Acetyl-CoA + Acetyl-S-(L-pantetheine) 11-pivalate
